A compound

Properties:
- Formula: C21H18N4O2
- Exact mass: 358.1430
- Mol weight: 358.39

Reactions:
- Anthranilate + L-Tryptophan + L-Alanine + 3 ATP <=> this compound + 3 AMP + 3 Diphosphate + H2O (R12417, EC 6.3.2.-)
- this compound + 3 [Reduced NADPH---hemoprotein reductase] + 2 Oxygen <=> Fumiquinazoline F-indoline-2',3'-diol + 3 [Oxidized NADPH---hemoprotein reductase] + 2 H2O (R12418, EC 1.14.14.-)

Pathways:
- Biosynthesis of various other secondary metabolites (map00997)
- Metabolic pathways (map01100)
- Biosynthesis of secondary metabolites (map01110)

Modules:
- Fumiquinazoline biosynthesis, tryptophan + alanine + anthranilate => fumiquinazoline (M00901)

The compound described above: Fumiquinazoline F
KEGG compound C22145

Cross-references:
- PubChem: 405226336
